Relations of Homo sapiens RFPL4A in Comparative Toxicogenomics Database, through Pathway Commons
Pathway Commons computed the links between genes from records about chemicals. Many just mean that two genes share a chemical or a treatment in the cited papers.

RFPL4A has its expression controlled by HOXB13 [PMID 31878059].
RFPL4A is affected by N(alpha)-methyl-L-tryptophan [PMID 31054353]; N-Nitrosopyrrolidine [PMID 32234424]; O-methyleugenol [PMID 32234424]; Silver [PMID 26014281]; aldehyde [PMID 25014914]; aristolochic acid A [PMID 33212167]; benzo[a]pyrene [PMID 27901495, 32234424]; butanal [PMID 26079696]; methylmercury chloride [PMID 31878059]; pentanal [PMID 26079696]; propanal [PMID 26079696]; thapsigargin [PMID 29453283]; urethane [PMID 28818685].